Enzyme: nicotinamide-nucleotide amidase
EC 3.5.1.42
Class: Hydrolases > Acting on carbon-nitrogen bonds, other than peptide bonds > In linear amides
Systematic name: nicotinamide-D-ribonucleotide amidohydrolase
Also called: NMN deamidase; nicotinamide mononucleotide deamidase; nicotinamide mononucleotide amidohydrolase

[Reaction]
beta-nicotinamide D-ribonucleotide + H2O = beta-nicotinate D-ribonucleotide + NH3

[Reactions in KEGG]
Amide + H2O <=> Carboxylate + Ammonia (R06134)
Nicotinamide D-ribonucleotide + H2O <=> Nicotinate D-ribonucleotide + Ammonia (R02322)

[Substrates]
beta-nicotinamide D-ribonucleotide; H2O

[Products]
beta-nicotinate D-ribonucleotide; NH3

[Pathways]
Nicotinate and nicotinamide metabolism (map00760)
Metabolic pathways (map01100)

[Comment]
Also acts more slowly on beta-nicotinamide D-ribonucleoside.

[Orthologs]
nicotinamide-nucleotide amidase (pncC, K03743): E. coli pncC
nicotinamide-nucleotide amidase (pncC, K03742)

[History]
EC 3.5.1.42 created 1976

[References]
Imai T. Purification and properties of nicotinamide mononucleotide amidohydrolase from Azotobacter vinelandii. J Biochem (Tokyo) 73:139-53 (1973) PMID:4144084
